lactate biosynthesis (archaea)

Organisms with evidence: Methanocaldococcus jannaschii, Escherichia coli str. K-12 substr. MG1655, Chloroflexus aurantiacus J-10-fl, Bacillus subtilis subsp. subtilis str. 168, Scheffersomyces stipitis CBS 6054, Azotobacter vinelandii DJ
Source: MetaCyc
The source copy stores no step order; order and directions below are inferred from shared metabolites.

Steps:
1. D-glyceraldehyde 3-phosphate => enolaldehyde + phosphate (EC 4.2.3.-; RXN-8075)
   enzyme: D-glyceraldehyde-3-phosphate phospholyase [Methanocaldococcus jannaschii], encoded by tpiA (MJ1528)
2. enolaldehyde => methylglyoxal (RXN-10054; spontaneous)
3. methylglyoxal + a reduced factor 420 => (S)-lactaldehyde + an oxidized factor 420 (EC 1.1.98.5; RXN-10064)
   enzyme: methylglyoxal reductase, gene not recorded (protein F420-dependent methylglyoxal reductase)
4. L-fuculose 1-phosphate => (S)-lactaldehyde + glycerone phosphate (EC 4.1.2.17; FUCPALDOL-RXN)
   enzyme: L-fuculose-1-phosphate aldolase [Methanocaldococcus jannaschii], encoded by MJ1418
   enzyme: L-fuculose-phosphate aldolase [Escherichia coli], encoded by fucA (b2800); cofactors: Zn2+; inhibited by phosphoglycolohydroxamate (competitive); located in cytosol
5. (S)-lactaldehyde + NAD+ + H2O => (S)-lactate + NADH + 2 H+ (EC 1.2.1.22; LACTALDDEHYDROG-RXN)
   enzyme: L-lactaldehyde dehydrogenase [Chloroflexus aurantiacus J-10-fl], encoded by rhaEW (A9WGG0)
   enzyme: lactaldehyde dehydrogenase [Bacillus subtilis], encoded by rhaEW (BSU31220)
   enzyme: NAD+ L-lactaldehyde dehydrogenase [Scheffersomyces stipitis], encoded by LADH (A3LNE3)
   enzyme: L-lactaldehyde dehydrogenase, gene not recorded
   enzyme: lactaldehyde dehydrogenase [Escherichia coli], encoded by aldA (b1415); activated by a sulfhydryl group; inhibited by (S)-lactaldehyde, iodoacetate, Cu2+, NADH; located in cytosol
   enzyme: lactaldehyde dehydrogenase [Methanocaldococcus jannaschii], encoded by MJ1411; inhibited by iodoacetamide, N-ethylmaleimide
   enzyme: L-lactaldehyde dehydrogenase [Azotobacter vinelandii DJ], encoded by ladh (C1DMY3)
   follows step 3

Genes (8): tpiA, MJ1418, fucA, rhaEW, LADH, aldA, MJ1411, ladh

Identifier: PWY-5197
Pathway class: Generation of Precursor Metabolites and Energy
Expected taxonomic range: Bacteria; Methanopyri; Methanomicrobia; Methanococci; Methanobacteria
Key reactions: methylglyoxal reductase (F420-dependent)
